Organism: Burkholderia orbicola (strain MC0-3)

Sub-pathway: 1-deoxy-D-xylulose 5-phosphate from D-glyceraldehyde 3-phosphate and pyruvate
Step 1 of 1: 1-deoxy-D-xylulose-5-phosphate synthase, gene dxs (Bcenmc03_3648), UniProt B1K3S9, EC 2.2.1.7
  D-glyceraldehyde 3-phosphate + pyruvate + H(+) = 1-deoxy-D-xylulose 5-phosphate + CO2 [RHEA:12605]
  Cofactors: Mg(2+), thiamine diphosphate
  Function: Catalyzes the acyloin condensation reaction between C atoms 2 and 3 of pyruvate and glyceraldehyde 3-phosphate to yield 1-deoxy-D-xylulose-5-phosphate (DXP).
  Evidence for the pathway: by sequence model

Pathway: 1-deoxy-D-xylulose 5-phosphate biosynthesis (metabolic intermediate biosynthesis) in Burkholderia orbicola (strain MC0-3).
